methylxanthine N(1)-demethylase
Rhea reaction RHEA:30315

Enzyme classification: EC 1.14.13.178, methylxanthine N(1)-demethylase
Equation: 1,7-dimethylxanthine + NADH + O2 + H(+) = 7-methylxanthine + formaldehyde + NAD(+) + H2O
Participants:
- 1,7-dimethylxanthine: CHEBI:25858; formula C7H8N4O2, charge 0; SMILES Cn1c(=O)[nH]c2ncn(C)c2c1=O
- NADH [NADH(2−)]: CHEBI:57945; formula C21H27N7O14P2, charge -2; SMILES NC(=O)C1=CN([C@@H]2O[C@H](COP(=O)([O-])OP(=O)([O-])OC[C@H]3O[C@@H](n4cnc5c(N)ncnc54)[C@H](O)[C@@H]3O)[C@@H](O)[C@H]2O)C=CC1
- O2 [dioxygen]: CHEBI:15379; formula O2, charge 0; SMILES O=O
- H(+) [hydron]: CHEBI:15378; formula H, charge 1; SMILES [H+]
- 7-methylxanthine: CHEBI:48991; formula C6H6N4O2, charge 0; SMILES Cn1cnc2[nH]c(=O)[nH]c(=O)c21
- formaldehyde: CHEBI:16842; formula CH2O, charge 0; SMILES C=O
- NAD(+) [NAD(1−)]: CHEBI:57540; formula C21H26N7O14P2, charge -1; SMILES NC(=O)c1ccc[n+]([C@@H]2O[C@H](COP(=O)([O-])OP(=O)([O-])OC[C@H]3O[C@@H](n4cnc5c(N)ncnc54)[C@H](O)[C@@H]3O)[C@@H](O)[C@H]2O)c1
- H2O [water]: CHEBI:15377; formula H2O, charge 0; SMILES O
Reaction SMILES (left to right): CN1C=NC2=C1C(=O)N(C)C(=O)N2.NC(=O)C1=CN([C@@H]2O[C@H](COP(=O)([O-])OP(=O)([O-])OC[C@H]3O[C@@H](N4C=NC5=C4N=CN=C5N)[C@H](O)[C@@H]3O)[C@@H](O)[C@H]2O)C=CC1.O=O.[H+]>>CN1C=NC2=C1C(=O)NC(=O)N2.[H]C([H])=O.NC(=O)C1=CC=C[N+]([C@@H]2O[C@H](COP(=O)([O-])OP(=O)([O-])OC[C@H]3O[C@@H](N4C=NC5=C4N=CN=C5N)[C@H](O)[C@@H]3O)[C@@H](O)[C@H]2O)=C1.[H]O[H]
Status: approved, chemically balanced.
Cross-references: MetaCyc RXN-11517; KEGG R07957

Enzymes curated in Swiss-Prot (1 proteins, 1 organisms):
- Pseudomonas putida (Arthrobacter siderocapsulatus): ndmA, Methylxanthine N1-demethylase NdmA (H9N289; experimental; PMID:22328667)

Literature: PMID:22328667, PMID:20966097
